Relations of Homo sapiens WNT16 in Comparative Toxicogenomics Database, through Pathway Commons
This database curates links between chemicals and genes. Its gene-to-gene pairs are inferred by rule, often only because both genes are linked to the same chemical, so the cited papers may not show a direct effect.

WNT16 is affected by 17beta-estradiol [PMID 20660070]; 2,3,7,8-tetrachlorodibenzodioxine [PMID 24928892, 36370075]; Arsenic [PMID 25304211]; Arsenic Trioxide [PMID 25258189]; CGP 52608 [PMID 28238834]; Copper [PMID 30911355]; Delta(9)-tetrahydrocannabinol [PMID 29691375]; aristolochic acid A [PMID 33212167]; arsenite(3-) [PMID 23974009]; benzo[a]pyrene [PMID 27901495]; benzo[a]pyrene diol epoxide I [PMID 20382639]; chelator [PMID 30911355]; irinotecan [PMID 18927307]; methotrexate [PMID 24449571]; progesterone [PMID 20660070]; trichostatin A [PMID 24935251]; valproic acid [PMID 24935251].
WNT16 is in a complex with RORA.